RHEA:59836: N(6)-(3-O-phospho-D-fructosyl)-L-lysyl-[protein] + H2O = 3-deoxyglucosone + L-lysyl-[protein] + phosphate

Left side:
- N(6)-(3-O-phospho-D-fructosyl)-L-lysyl-[protein]: GENERIC:15452; reactive part N(6)-(3-O-phospho-D-fructosyl)-L-lysine residue (CHEBI:143254)
- H2O [water]: CHEBI:15377; formula H2O, charge 0; SMILES O
Right side:
- 3-deoxyglucosone: CHEBI:60777; formula C6H10O5, charge 0; SMILES O=CC(=O)C[C@H](O)[C@H](O)CO
- L-lysyl-[protein]: GENERIC:9752; reactive part L-lysine residue (CHEBI:29969)
- phosphate [hydrogenphosphate]: CHEBI:43474; formula HO4P, charge -2; SMILES O=P([O-])([O-])O
Reaction SMILES (left to right): *N[C@@H](CCCC[NH2+]CC(=O)[C@@H](OP(=O)([O-])[O-])[C@H](O)[C@H](O)CO)C(*)=O.[H]O[H]>>[H]C(=O)C(=O)C[C@H](O)[C@H](O)CO.*N[C@@H](CCCC[NH3+])C(*)=O.O=P([O-])([O-])O
Status: approved, chemically balanced.
Comment: This reaction can occur spontaneously

Literature: PMID:11975663, PMID:11522682, PMID:14641082, PMID:16987105
